Type: protein
Organism: Homo sapiens

Targets:
1. [this protein] up-regulates the activity of Erythrocyte_differentiation (phenotype) (indirect). PMID 22068055
2. [this protein] up-regulates the activity of Megakaryocyte_differentiation (phenotype) (indirect). PMID 22068055
3. [this protein] represses the expression of GATA2 by transcriptional regulation. PMID 21853041

Regulator: ZFPM1
Identifier: Q8IX07
Protein name: Zinc finger protein ZFPM1